Regulon: LexA regulon
Organism: Acetobacter pasteurianus IFO 3283-01
Source: RegPrecise 3
Regulator type: Transcription factor
Regulation mode: repressor
Size: 6 genes in 6 operons
Method: comparative genomics reconstruction; positions are relative to the first gene's start codon
Biological process: SOS response
Effector: DNA damage
Regulator family: LexA
Regulator locus tag: APA01_10940
Regulog: LexA - Rhodospirillales

Regulated operons:
Operon recA
  Site: GTTGCCAATTTGTTC at -33 (score 4.4)
  recA (APA01_00440): Recombinase A
Operon rmuC
  Site: GTTCCATAATTGTTC at 4 (score 4.3)
  rmuC (APA01_09170): DNA recombination protein RmuC
Operon yoaA
  Site: GTTCTTCATATGTTG at -50 (score 4.3)
  yoaA (APA01_17830): DinG family ATP-dependent helicase
Operon uvrA
  Site: GGACAAAACAGGAAC at -32 (score 0.6)
  uvrA (APA01_00110): Excinuclease ABC subunit A
Operon dinB
  Site: GTTTTCTGTTTGTTC at -50 (score 4.6)
  dinB (APA01_02490): DNA polymerase IV (EC 2.7.7.7)
Operon lexA
  Site: GAACTTATATAGAAC at -64 (score 1.9)
  lexA (APA01_10940): SOS-response repressor and protease LexA (EC 3.4.21.88)
